# PIGC
Organism: Homo sapiens
Identifier: Q92535
Protein name: Phosphatidylinositol N-acetylglucosaminyltransferase subunit C

Regulation collected from pathway and interaction resources:
1. FOXP3 (Forkhead box protein P3) regulates transcription of PIGC [HTRIdb; PMID 20554955]
2. Binding partners, no direction known: PIGA [HINT, SPIKE; PMID 10944123, 9463366, 16189514]; PIGQ [HPRD, SPIKE; PMID 9463366, 16189514]; ZHX1 [HPRD, SPIKE; PMID 16169070, 16713569]

Intercellular roles and location: intracellular, transmembrane